Oxidative Phosphorylation in Escherichia coli DH1
Subsystem of iEcDH1_1363, a genome-scale metabolic model of Escherichia coli DH1. It holds 49 reactions and 91 genes.
The model file names no subsystems; reactions are grouped by the subsystem or pathway that their identifiers have in BiGG, VMH, KEGG or MetaCyc, so a group may be only a fragment of its pathway.

1. ATP synthase (four protons for one ATP) (periplasm), EC 3.6.3.14
   ADP [cytosol] + 4 H+ [periplasm] + Phosphate [cytosol] <=> ATP [cytosol] + H2O [cytosol] + 3 H+ [cytosol]
   Genes: ((EcDH1_4231 and EcDH1_4230 and EcDH1_4229) and (EcDH1_4236 and EcDH1_4235 and EcDH1_4234 and EcDH1_4233 and EcDH1_4232) and EcDH1_4228) or ((EcDH1_4231 and EcDH1_4230 and EcDH1_4229) and (EcDH1_4236 and EcDH1_4235 and EcDH1_4234 and EcDH1_4233 and EcDH1_4232))

2. Gamma-butyrobetainyl-CoA: carnitine CoA transferase, EC 2.8.3.21
   Gamma-butyrobetainyl-CoA + L-Carnitine <=> L-Carnitinyl-CoA + Gamma-butyrobetaine  (cytosol)
   Genes: EcDH1_3561

3. Carnitine-CoA racemase, EC 5.1.1
   L-Carnitinyl-CoA <=> D-carnitinyl-CoA  (cytosol)
   Genes: EcDH1_3563

4. Crotonobetainyl-CoA: carnitine CoA transferase, EC 2.8.3.21
   L-Carnitine + Crotonobetainyl-CoA <=> L-Carnitinyl-CoA + Crotonobetaine  (cytosol)
   Genes: EcDH1_3561

5. Carnityl-CoA dehydratse, EC 4.2.1.149
   L-Carnitinyl-CoA <=> Crotonobetainyl-CoA + H2O  (cytosol)
   Genes: EcDH1_3563

6. Crotonobetaine-CoA Ligase
   ATP + CoA + Crotonobetaine => ADP + Crotonobetainyl-CoA + Phosphate  (cytosol)
   Genes: EcDH1_3562

7. Carnitine-CoA Ligase
   ATP + CoA + L-Carnitine => ADP + L-Carnitinyl-CoA + Phosphate  (cytosol)
   Genes: EcDH1_3562

8. D-Carnitine-CoA Ligase
   ATP + CoA + D-Carnitine => ADP + D-carnitinyl-CoA + Phosphate  (cytosol)
   Genes: EcDH1_3562

9. Cytochrome oxidase bd (ubiquinol-8: 2 protons) (periplasm)
   2 H+ [cytosol] + 0.5 O2 [cytosol] + Ubiquinol-8 [cytosol] => H2O [cytosol] + 2 H+ [periplasm] + Ubiquinone-8 [cytosol]
   Genes: EcDH1_2666 and EcDH1_2665

10. Cytochrome oxidase bo3 (ubiquinol-8: 4 protons) (periplasm)
   4 H+ [cytosol] + 0.5 O2 [cytosol] + Ubiquinol-8 [cytosol] => H2O [cytosol] + 4 H+ [periplasm] + Ubiquinone-8 [cytosol]
   Genes: EcDH1_3180 and EcDH1_3179 and EcDH1_3178 and EcDH1_3177

11. Formate dehydrogenase (quinone-8) (periplasm)
   Formate [periplasm] + 2 H+ [cytosol] + Ubiquinone-8 [cytosol] => CO2 [periplasm] + H+ [periplasm] + Ubiquinol-8 [cytosol]
   Genes: (EcDH1_4092 and EcDH1_4091 and EcDH1_2173) or (EcDH1_2173 and EcDH1_2172 and EcDH1_2171)

12. Glucose dehydrogenase (ubiquinone-8 as acceptor) (periplasm)
   D-Glucose [periplasm] + H2O [periplasm] + Ubiquinone-8 [cytosol] => D-Gluconate [periplasm] + H+ [periplasm] + Ubiquinol-8 [cytosol]
   Genes: EcDH1_3478 or EcDH1_2805

13. Glycerol-3-phosphate dehydrogenase (ubiquinone-8)
   Glycerol 3-phosphate + Ubiquinone-8 => Dihydroxyacetone phosphate + Ubiquinol-8  (cytosol)
   Genes: (EcDH1_1418 and EcDH1_1417 and EcDH1_1416) or EcDH1_0288

14. Hydrogenase (ubiquinone-8: 2 protons) (periplasm)
   Hydrogen [cytosol] + 2 H+ [cytosol] + Ubiquinone-8 [cytosol] => 2 H+ [periplasm] + Ubiquinol-8 [cytosol]
   Genes: (EcDH1_2672 and EcDH1_2671 and EcDH1_2670) or (EcDH1_0702 and EcDH1_0701 and EcDH1_0700 and EcDH1_0699) or (EcDH1_0970 and EcDH1_0969 and EcDH1_0968 and EcDH1_0967 and EcDH1_0966 and EcDH1_0965)

15. L-Lactate dehydrogenase (ubiquinone), EC 1.1.2.3
   L-Lactate + Ubiquinone-8 => Pyruvate + Ubiquinol-8  (cytosol)
   Genes: EcDH1_0100 or (EcDH1_3299 and EcDH1_3298 and EcDH1_3297)

16. Pyruvate oxidase
   H2O + Pyruvate + Ubiquinone-8 => Acetate + CO2 + Ubiquinol-8  (cytosol)
   Genes: EcDH1_2771

17. D-lactate dehydrogenase
   D-Lactate + Ubiquinone-8 => Pyruvate + Ubiquinol-8  (cytosol)
   Genes: EcDH1_1524

18. NADH dehydrogenase (ubiquinone-8 & 3 protons) (periplasm), EC 1.6.5.3
   4 H+ [cytosol] + NADH [cytosol] + Ubiquinone-8 [cytosol] => 3 H+ [periplasm] + NAD+ [cytosol] + Ubiquinol-8 [cytosol]
   Genes: EcDH1_1381 and EcDH1_1380 and EcDH1_1379 and EcDH1_1378 and EcDH1_1377 and EcDH1_1376 and EcDH1_1375 and EcDH1_1374 and EcDH1_1373 and EcDH1_1372 and EcDH1_1371 and EcDH1_1370 and EcDH1_1369

19. NADH dehydrogenase (ubiquinone-8 )
   H+ + NADH + Ubiquinone-8 => NAD+ + Ubiquinol-8  (cytosol)
   Genes: EcDH1_2538

20. NADPH Quinone Reductase (Ubiquinone-8)
   H+ + NADPH + Ubiquinone-8 => NADP+ + Ubiquinol-8  (cytosol)
   Genes: EcDH1_0672

21. NAD transhydrogenase, EC 1.6.1.3, 1.6.1.2, 1.6.1.1
   NAD+ + NADPH => NADH + NADP+  (cytosol)
   Genes: EcDH1_4024 or (EcDH1_2041 and EcDH1_2040)

22. Nitrate reductase (Ubiquinol-8) (periplasm)
   2 H+ [cytosol] + Nitrate [cytosol] + Ubiquinol-8 [cytosol] => H2O [cytosol] + 2 H+ [periplasm] + Nitrite [cytosol] + Ubiquinone-8 [cytosol]
   Genes: (EcDH1_2182 and EcDH1_2181 and EcDH1_2180 and EcDH1_2179) or (narG and EcDH1_2420 and EcDH1_2419 and EcDH1_2418)

23. Nitrite Reductase (NADH), EC 1.7.1.4, 1.7.1.15
   5 H+ + 3 NADH + Nitrite => 2 H2O + 3 NAD+ + Ammonium  (cytosol)
   Genes: EcDH1_0347 and EcDH1_0346

24. Polyphosphate kinase
   ATP + Diphosphate <=> ADP + Inorganic triphosphate  (cytosol)
   Genes: EcDH1_1168

25. Polyphosphate kinase
   ATP + Phosphate <=> ADP + Diphosphate  (cytosol)
   Genes: EcDH1_1168

26. Quinol monooxygenase (Ubiquinol-8)
   2 O2 + Ubiquinol-8 => 2 H+ + 2 Superoxide anion + Ubiquinone-8  (cytosol)
   Genes: EcDH1_0671

27. NAD(P) transhydrogenase (periplasm), EC 1.6.1.1
   2 H+ [periplasm] + NADH [cytosol] + NADP+ [cytosol] => 2 H+ [cytosol] + NAD+ [cytosol] + NADPH [cytosol]
   Genes: EcDH1_2041 and EcDH1_2040

28. Succinate dehydrogenase (irreversible)
   Ubiquinone-8 + Succinate => Fumarate + Ubiquinol-8  (cytosol)
   Genes: EcDH1_2914 and EcDH1_2913 and EcDH1_2912 and EcDH1_2911

29. Thioredoxin reductase (NADPH), EC 1.8.1.9, 1.6.4.5
   H+ + NADPH + Oxidized thioredoxin => NADP+ + Reduced thioredoxin  (cytosol)
   Genes: (EcDH1_4196 and EcDH1_2755) or (EcDH1_2755 and EcDH1_1086)

30. Cytochrome oxidase bd (menaquinol-8: 2 protons) (periplasm)
   2 H+ [cytosol] + Menaquinol 8 [cytosol] + 0.5 O2 [cytosol] => H2O [cytosol] + 2 H+ [periplasm] + Menaquinone 8 [cytosol]
   Genes: EcDH1_2666 and EcDH1_2665

31. Formate Dehydrogenase (menaquinone-8) (periplasm)
   Formate [periplasm] + 2 H+ [cytosol] + Menaquinone 8 [cytosol] => CO2 [periplasm] + H+ [periplasm] + Menaquinol 8 [cytosol]
   Genes: (EcDH1_2173 and EcDH1_2172 and EcDH1_2171) or (EcDH1_4092 and EcDH1_4091 and EcDH1_2173)

32. Dimethyl sulfoxide reductase (Menaquinol 8)
   Dimethyl sulfoxide + Menaquinol 8 => Dimethyl sulfide + H2O + Menaquinone 8  (cytosol)
   Genes: EcDH1_2056 and EcDH1_2055 and EcDH1_2054 and EcDH1_2053

33. Hydrogenase (menaquinone8: 2 protons) (periplasm)
   Hydrogen [cytosol] + 2 H+ [cytosol] + Menaquinone 8 [cytosol] => 2 H+ [periplasm] + Menaquinol 8 [cytosol]
   Genes: (EcDH1_2672 and EcDH1_2671 and EcDH1_2670) or (EcDH1_0702 and EcDH1_0701 and EcDH1_0700 and EcDH1_0699)

34. Nitrate reductase (Menaquinol-8) (periplasm)
   2 H+ [cytosol] + Menaquinol 8 [cytosol] + Nitrate [cytosol] => H2O [cytosol] + 2 H+ [periplasm] + Menaquinone 8 [cytosol] + Nitrite [cytosol]
   Genes: (EcDH1_2182 and EcDH1_2181 and EcDH1_2180 and EcDH1_2179) or (narG and EcDH1_2420 and EcDH1_2419 and EcDH1_2418)

35. Glycerol-3-phosphate dehydrogenase (menaquinone-8)
   Glycerol 3-phosphate + Menaquinone 8 => Dihydroxyacetone phosphate + Menaquinol 8  (cytosol)
   Genes: EcDH1_1418 and EcDH1_1417 and EcDH1_1416

36. Quinol monooxygenase (menaquinol 8)
   Menaquinol 8 + 2 O2 => 2 H+ + Menaquinone 8 + 2 Superoxide anion  (cytosol)
   Genes: EcDH1_0671

37. L-Lactate dehydrogenase (menaquinone), EC 1.1.2.3
   L-Lactate + Menaquinone 8 => Menaquinol 8 + Pyruvate  (cytosol)
   Genes: EcDH1_0100 or (EcDH1_3299 and EcDH1_3298 and EcDH1_3297)

38. Trimethylamine N-oxide reductase (menaquinol 8) (periplasm)
   H+ [periplasm] + Menaquinol 8 [cytosol] + Trimethylamine N-oxide [periplasm] => H2O [periplasm] + Menaquinone 8 [cytosol] + Trimethylamine [periplasm]
   Genes: EcDH1_2646 and EcDH1_2645

39. NADH dehydrogenase (menaquinone-8 & 0 protons)
   H+ + Menaquinone 8 + NADH => Menaquinol 8 + NAD+  (cytosol)
   Genes: EcDH1_2538

40. Trimethylamine N-oxide reductase (menaquinol 8)
   H+ + Menaquinol 8 + Trimethylamine N-oxide => H2O + Menaquinone 8 + Trimethylamine  (cytosol)
   Genes: EcDH1_2056 and EcDH1_2055 and EcDH1_2054 and EcDH1_2053

41. NADH dehydrogenase (menaquinone-8 & 3 protons) (periplasm), EC 1.6.5.3
   4 H+ [cytosol] + Menaquinone 8 [cytosol] + NADH [cytosol] => 3 H+ [periplasm] + Menaquinol 8 [cytosol] + NAD+ [cytosol]
   Genes: EcDH1_1381 and EcDH1_1380 and EcDH1_1379 and EcDH1_1378 and EcDH1_1377 and EcDH1_1376 and EcDH1_1375 and EcDH1_1374 and EcDH1_1373 and EcDH1_1372 and EcDH1_1371 and EcDH1_1370 and EcDH1_1369

42. Dimethyl sulfoxide reductase (Menaquinol 8) (periplasm)
   Dimethyl sulfoxide [periplasm] + Menaquinol 8 [cytosol] => Dimethyl sulfide [periplasm] + H2O [periplasm] + Menaquinone 8 [cytosol]

43. NADPH Quinone Reductase (Menaquinone-8)
   H+ + Menaquinone 8 + NADPH => Menaquinol 8 + NADP+  (cytosol)
   Genes: EcDH1_0672

44. Hydrogenase (Demethylmenaquinone-8: 2 protons) (periplasm), EC 1.18.99.1
   2-Demethylmenaquinone 8 [cytosol] + Hydrogen [cytosol] + 2 H+ [cytosol] => 2-Demethylmenaquinol 8 [cytosol] + 2 H+ [periplasm]
   Genes: (EcDH1_2672 and EcDH1_2671 and EcDH1_2670) or (EcDH1_0702 and EcDH1_0701 and EcDH1_0700 and EcDH1_0699)

45. Trimethylamine N-oxide reductase (demethylmenaquinol 8) (periplasm)
   2-Demethylmenaquinol 8 [cytosol] + H+ [periplasm] + Trimethylamine N-oxide [periplasm] => 2-Demethylmenaquinone 8 [cytosol] + H2O [periplasm] + Trimethylamine [periplasm]
   Genes: EcDH1_2646 and EcDH1_2645

46. Glycerol-3-phosphate dehydrogenase (demethylmenaquinone-8), EC 1.1.99.5
   2-Demethylmenaquinone 8 + Glycerol 3-phosphate => 2-Demethylmenaquinol 8 + Dihydroxyacetone phosphate  (cytosol)
   Genes: EcDH1_1418 and EcDH1_1417 and EcDH1_1416

47. NADH dehydrogenase (demethylmenaquinone-8 & 3 protons) (periplasm), EC 1.6.5.3
   2-Demethylmenaquinone 8 [cytosol] + 4 H+ [cytosol] + NADH [cytosol] => 2-Demethylmenaquinol 8 [cytosol] + 3 H+ [periplasm] + NAD+ [cytosol]
   Genes: EcDH1_1381 and EcDH1_1380 and EcDH1_1379 and EcDH1_1378 and EcDH1_1377 and EcDH1_1376 and EcDH1_1375 and EcDH1_1374 and EcDH1_1373 and EcDH1_1372 and EcDH1_1371 and EcDH1_1370 and EcDH1_1369

48. NADH dehydrogenase (demethylmenaquinone-8 & 0 protons)
   2-Demethylmenaquinone 8 + H+ + NADH => 2-Demethylmenaquinol 8 + NAD+  (cytosol)
   Genes: EcDH1_2538

49. NADPH Quinone Reductase (2-Demethylmenaquinone-8)
   2-Demethylmenaquinone 8 + H+ + NADPH => 2-Demethylmenaquinol 8 + NADP+  (cytosol)
   Genes: EcDH1_0672